motor neuron development and axonogenesis enabled by sich73-1a9.3 (D. rerio)
GO-CAM causal activity model. Organism: Danio rerio.
Gene products: hmgn1b

Activities:
1. activity of hmgn1b [mutant phenotype: PMID 31549395]
   is causally upstream of or within axonogenesis [mutant phenotype: PMID 31549395]

2. activity of hmgn1b [mutant phenotype: PMID 31549395]
   is causally upstream of or within neuron development [mutant phenotype: PMID 31549395]